Compound: Immunomycin
KEGG compound C12102
Also called: Ascomycin; FK520

[Properties]
  Formula: C43H69NO12
  Exact mass: 791.4820
  Mol weight: 792.01
  Sequence: 0 Ska  1 Mtk  2 Mtk  3 Man  4 Etd  5 Mte  6 Mte  7 Mxk  8 Mxe 9 Mtn  10 Man  11 Pip
  Type: PKNRP
  Organism: Streptomyces hygroscopicus subsp. ascomyceticus
  Gene: 0-4 fkbB [UP:Q9KIE0]; 5-6 fkbC [UP:Q9KIE1]; 7-10 fkbA [UP:Q9KID7]; 11 fkbP [UP:Q9KID8]

[Pathways]
  Type I polyketide structures (map01052)

[Classification]
  Lipids > PK  Polyketides > PK04 Macrolides and lactone polyketides

[Cross-references]
  CAS: 104987-12-4
  PubChem: 14249
  ChEBI: 29582
  KNApSAcK: C00017631
  PDB-CCD: KXX[PDBj]
  NIKKAJI: J476.843D
